Complex: Synaptonemal complex
Organism: Homo sapiens
Complex Portal accession: CPX-2461

Liquid crystalline structure that forms a large scaffold connecting homologous chromosomes from end to end during meiotic prophase I. Required for stabilising chromosome pairing and alignment, and for crossover events and chiasmata formation between homologous chromosome pairs. Mediates the lengthwise alignment of homologous chromsomes within 100 nm of each other with thread-like axial or lateral elements are paired together by transverse filaments formed by oligomerized SYCP1 proteins.

Properties: SYCP1 is a tetramer that assembles into a lattice-like array and is the major component of transverse filaments. SYCP3 is a tetramer that assembles into paracrystalline fibers that separate DNA-binding sites by 23nm repeating units, facilitating the compaction of chromatin loops along the meiotic chromosome axis, as does a SYCP2-SYCP3 dimer, forming the lateral elements. SYCE3 remodels the SYCP1 lattice into a SYCP1-SYCE3 lattice. SYCE2 and TEX12 form a core 4:4 complex that also assembles into fibers.

Gene Ontology: condensed nuclear chromosome (GO:0000794); reciprocal meiotic recombination (GO:0007131); homologous chromosome pairing at meiosis (GO:0007129); homologous recombination (GO:0035825); synaptonemal complex (GO:0000795)

Components:
SYCE3 (Synaptonemal complex central element protein 3, UniProt A1L190)
SYCP1 (Synaptonemal complex protein 1, UniProt Q15431), 4 copies
SYCE2 (Synaptonemal complex central element protein 2, UniProt Q6PIF2)
SYCP3 (Synaptonemal complex protein 3, UniProt Q8IZU3), 4 copies
SYCE1 (Synaptonemal complex central element protein 1, UniProt Q8N0S2)
SYCP2 (Synaptonemal complex protein 2, UniProt Q9BX26)
TEX12 (Testis-expressed protein 12, UniProt Q9BXU0)

Reactome: R-HSA-912422
PDB structures: 6yqf
Evidence: biological system reconstruction evidence based on inference from background scientific knowledge used in manual assertion (ECO:0005547)
References: PMID 27142324, PMID 34373646